RHEA:61592: cysteine-type anaerobic sulfatase-maturating enzyme

Enzyme classification: EC 1.8.98.7, cysteine-type anaerobic sulfatase-maturating enzyme
Equation: L-cysteinyl-[sulfatase] + S-adenosyl-L-methionine + H2O = 3-oxo-L-alanyl-[sulfatase] + hydrogen sulfide + 5'-deoxyadenosine + L-methionine + 2 H(+)
Left side:
- L-cysteinyl-[sulfatase]: GENERIC:12900; reactive part L-cysteine residue (CHEBI:29950)
- S-adenosyl-L-methionine [S-adenosyl-L-methionine zwitterion]: CHEBI:59789; formula C15H23N6O5S, charge 1; SMILES C[S+](CC[C@H]([NH3+])C(=O)[O-])C[C@H]1O[C@@H](n2cnc3c(N)ncnc32)[C@H](O)[C@@H]1O
- H2O [water]: CHEBI:15377; formula H2O, charge 0; SMILES O
Right side:
- 3-oxo-L-alanyl-[sulfatase]: GENERIC:12901; reactive part L-3-oxoalanine residue (CHEBI:85621)
- hydrogen sulfide [hydrosulfide]: CHEBI:29919; formula HS, charge -1; SMILES [SH-]
- 5'-deoxyadenosine: CHEBI:17319; formula C10H13N5O3, charge 0; SMILES C[C@H]1O[C@@H](n2cnc3c(N)ncnc32)[C@H](O)[C@@H]1O
- L-methionine [L-methionine zwitterion]: CHEBI:57844; formula C5H11NO2S, charge 0; SMILES CSCC[C@H]([NH3+])C(=O)[O-]
- 2 x H(+) [hydron]: CHEBI:15378; formula H, charge 1; SMILES [H+]
Reaction SMILES (left to right): *N[C@@H](CS)C(*)=O.C[S+](CC[C@H]([NH3+])C(=O)[O-])C[C@H]1O[C@@H](N2C=NC3=C2N=CN=C3N)[C@H](O)[C@@H]1O.[H]O[H]>>*N[C@H](C(*)=O)C([H])=O.[H][S-].C[C@H]1O[C@@H](N2C=NC3=C(N)N=CN=C32)[C@H](O)[C@@H]1O.CSCC[C@H]([NH3+])C(=O)[O-].[H+].[H+]
Status: approved, chemically balanced.
Cross-references: MetaCyc RXN-20178

Enzymes curated in Swiss-Prot (3 proteins, 3 organisms):
- Clostridium perfringens (strain ATCC 13124 / DSM 756 / JCM 1290 / NCIMB 6125 / NCTC 8237 / Type A): CPF_0616, Cysteine-type anaerobic sulfatase-maturating enzyme (Q0TTH1; experimental; PMID:17335281, PMID:18408004, PMID:19489556, PMID:20218986, PMID:23477283)
- Clostridium novyi (strain NT): NT01CX_0295, Cysteine-type anaerobic sulfatase-maturating enzyme (A0Q2E1; by similarity)
- Clostridium perfringens (strain 13 / Type A): CPE0635, Cysteine-type anaerobic sulfatase-maturating enzyme (Q8XMQ3; by similarity)

Literature: PMID:19489556, PMID:20218986, PMID:18408004, PMID:16766528, PMID:23477283
